# Potassium-transporting ATPase B chain (kdpB, PA1634); also called ATP phosphohydrolase [potassium-transporting] B chain, Potassium-binding and translocating subunit B, Potassium-translocating ATPase B chain

Organism: Pseudomonas aeruginosa PAO1
Location: Cell inner membrane; Multi-pass membrane protein
General function: Involved in nucleotide binding
Specific function: One of the components of the high-affinity ATP-driven potassium transport (or KDP) system, which catalyzes the hydrolysis of ATP coupled with the exchange of hydrogen and potassium ions

## Metabolites
Adenosine triphosphate; ADP; Hydrogen ion; Inorganic phosphate; Phosphate; Potassium; Water

## Gene Ontology
Component: cell part; integral to membrane; intrinsic to membrane; membrane; membrane part
Function: adenyl nucleotide binding; adenyl ribonucleotide binding; ATP binding; ATPase activity, coupled to transmembrane movement of ions; ATPase activity, coupled to transmembrane movement of ions, phosphorylative mechanism; binding; catalytic activity; cation binding; cation transmembrane transporter activity; hydrolase activity; hydrolase activity, acting on acid anhydrides; hydrolase activity, acting on acid anhydrides, catalyzing transmembrane movement of substances; inorganic cation transmembrane transporter activity; ion binding; ion transmembrane transporter activity; magnesium ion binding; metal ion binding; monovalent inorganic cation transmembrane transporter activity; nucleoside binding; potassium ion transmembrane transporter activity; potassium-transporting ATPase activity; purine nucleoside binding; substrate-specific transmembrane transporter activity; transmembrane transporter activity; transporter activity
Process: ATP biosynthetic process; cation transport; cellular nitrogen compound metabolic process; establishment of localization; ion transport; metabolic process; monovalent inorganic cation transport; nitrogen compound metabolic process; nucleobase, nucleoside and nucleotide metabolic process; nucleobase, nucleoside, nucleotide and nucleic acid metabolic process; nucleoside phosphate metabolic process; nucleotide metabolic process; potassium ion transport; purine nucleoside triphosphate biosynthetic process; purine nucleotide biosynthetic process; purine nucleotide metabolic process; purine ribonucleoside triphosphate biosynthetic process; transport